Pathway figure: Transcriptional regulation of cell cycle arrest gene p21 by ZBTB5
Paper: A Novel POK Family Transcription Factor, ZBTB5, Represses Transcription of p21CIP1 Gene. Dong-In Koh, et al. J Biol Chem. 2009 Jul 24;284(30):19856-19866. PMC2740411, F8
Automatic matches of the figure's words to Homo sapiens gene names (unchecked): ZBTB5, BCOR, SP1

Caption: Hypothetical model of transcriptional regulation of cell cycle arrest gene p21 by ZBTB5. A, p53 pathway and ZBTB5 targets. ZBTB5 represses transcription of the HDM2 and p21 genes. Solid line with arrowhead (→), transcriptional activation; solid line with ⊥, transcriptional repression. Solid line with double arrowhead (↔), molecular interaction. B, hypothetical model of transcriptional repression of p21 by ZBTB5 under three different cellular conditions. ZBTB5 represses transcription of cell cycle arrest gene p21 by binding to the two distal p53 binding elements by competition with p53. ZBTB5 also binds to the proximal Sp1 binding GC-box 5/6, with an unclear function in the transcriptional repression of the endogenous p21 gene by ZBTB5. ZBTB5 recruits co-repressor-HDAC complexes, which deacetylate histones Ac-H3 and Ac-H4 at the proximal promoter to repress transcription. Tsp +1, transcription start site. ZF, zinc finger DNA binding domain. ×, transcription repression.
